Pathway: XMP biosynthesis via salvage pathway
Organism: Halalkalibacterium halodurans (strain ATCC BAA-125 / DSM 18197 / FERM 7344 / JCM 9153 / C-125) (Bacillus halodurans)

Class: Purine metabolism

Sub-pathway: XMP from xanthine
Step 1 of 1: Xanthine phosphoribosyltransferase, gene xpt (BH1514), UniProt Q9KCQ5, EC 2.4.2.22
  XMP + diphosphate = xanthine + 5-phospho-alpha-D-ribose 1-diphosphate [RHEA:10800]
  Location: Cytoplasm
  Function: Converts the preformed base xanthine, a product of nucleic acid breakdown, to xanthosine 5'-monophosphate (XMP), so it can be reused for RNA or DNA synthesis.
  Evidence for the pathway: by sequence model
